Peptide-with-N-terminal-Lysine (cpd36676) in ModelSEED biochemistry

formula C8H17N3O2R2, charge 2; SMILES *C(=O)[C@H](*)NC(=O)[C@@H]([NH3+])CCCC[NH3+]

Synonyms: a peptide with L-lysine at the N-terminal; a peptide with an N-terminal L-lysine

MetaCyc Peptide-with-N-terminal-Lysine

Formed in:
- H2O + Peptide-N-terminal-L-Ala-g-D-Glu-Lys <=> L-alanine-D-glutamate + Peptide-with-N-terminal-Lysine (rxn46375, EC 3.4.14.13)
Consumed in:
- H2O + Peptide-with-N-terminal-Lysine <=> L-Lysine + N-Terminal amino acid (rxn48488, EC 3.4.11.15)